A compound

Properties:
Formula: C4H7N2O6PR2

Reactions:
ATP + Tropomyosin <=> ADP + this compound (R02980, EC 2.7.11.28)

This compound is O-Phosphotropomyosin.
KEGG compound C03016
Also called: Tropomyosin phosphoserine; Phosphorylated tropomyosin

Comment:
Generic compound in reaction hierarchy

Cross-references:
PubChem: 5922
